myristate biosynthesis
Organism: Saccharomyces cerevisiae S288C
Type: Gene Ontology causal activity model
Gene products: FAS1, FAS2, OAR1, TES1

Activities:
1. 3-oxoacyl-[acyl-carrier-protein] synthase activity, enabled by FAS2 [automatically integrated combinatorial: GO_REF:0000123]
   O-(S-malonylpantetheine-4'-phosphoryl)serine(2-) residue + Butyryl-[acp] + hydron => 3-Oxohexanoyl-[acp] + O-(S-malonylpantetheine-4'-phosphoryl)serine(2-) residue + carbon dioxide [GO_REF:0000123]
   occurs in: cytosol [GO_REF:0000123]
   part of: fatty acid biosynthetic process [GO_REF:0000123]

2. 3-oxoacyl-[acyl-carrier-protein] reductase (NADPH) activity, enabled by OAR1 [automatically integrated combinatorial: GO_REF:0000123]
   3-Oxohexanoyl-[acp] + hydron + NADPH(4-) => (R)-3-Hydroxyhexanoyl-[acp] + NADP(3-) [GO_REF:0000123]
   occurs in: cytosol [GO_REF:0000123]
   part of: fatty acid biosynthetic process [GO_REF:0000123]

3. 3-oxoacyl-[acyl-carrier-protein] reductase (NADPH) activity, enabled by FAS2 [automatically integrated combinatorial: GO_REF:0000123]
   3-Oxohexanoyl-[acp] + hydron + NADPH(4-) => (R)-3-Hydroxyhexanoyl-[acp] + NADP(3-) [GO_REF:0000123]
   occurs in: cytosol [GO_REF:0000123]
   part of: fatty acid biosynthetic process [GO_REF:0000123]

4. (3R)-hydroxyacyl-[acyl-carrier-protein] dehydratase activity, enabled by FAS1 [automatically integrated combinatorial: GO_REF:0000123]
   (R)-3-Hydroxyhexanoyl-[acp] => water + trans-Hex-2-enoyl-[acp] [GO_REF:0000123]
   occurs in: cytosol [GO_REF:0000123]
   part of: fatty acid biosynthetic process [GO_REF:0000123]

5. enoyl-[acyl-carrier-protein] reductase (NADPH) activity, enabled by FAS1 [automatically integrated combinatorial: GO_REF:0000123]
   hydron + NADPH(4-) + trans-Hex-2-enoyl-[acp] => NADP(3-) + Hexanoyl-[acp] [GO_REF:0000123]
   occurs in: cytosol [GO_REF:0000123]
   part of: fatty acid biosynthetic process [GO_REF:0000123]

6. 3-oxoacyl-[acyl-carrier-protein] synthase activity, enabled by FAS2 [automatically integrated combinatorial: GO_REF:0000123]
   holo-[acyl-carrier protein] + hydron + Hexanoyl-[acp] => 3-Oxooctanoyl-[acp] + holo-[acyl-carrier protein] + carbon dioxide [GO_REF:0000123]
   occurs in: cytosol [GO_REF:0000123]
   part of: fatty acid biosynthetic process [GO_REF:0000123]

7. 3-oxoacyl-[acyl-carrier-protein] reductase (NADPH) activity, enabled by OAR1 [automatically integrated combinatorial: GO_REF:0000123]
   3-Oxooctanoyl-[acp] + NADPH(4-) + hydron => O-[S-(3R)-hydroxyoctanoylpantetheine-4-phosphoryl]serine(1-) residue + NADP(3-) [GO_REF:0000123]
   occurs in: cytosol [GO_REF:0000123]
   part of: fatty acid biosynthetic process

8. 3-oxoacyl-[acyl-carrier-protein] reductase (NADPH) activity, enabled by FAS2 [automatically integrated combinatorial: GO_REF:0000123]
   3-Oxooctanoyl-[acp] + hydron + NADPH(4-) => O-[S-(3R)-hydroxyoctanoylpantetheine-4-phosphoryl]serine(1-) residue + NADP(3-) [GO_REF:0000123]
   occurs in: cytosol [GO_REF:0000123]
   part of: fatty acid biosynthetic process [GO_REF:0000123]

9. (3R)-hydroxyacyl-[acyl-carrier-protein] dehydratase activity, enabled by FAS1 [automatically integrated combinatorial: GO_REF:0000123]
   O-[S-(3R)-hydroxyoctanoylpantetheine-4-phosphoryl]serine(1-) residue => O-[S-(2E)-octenoylpantetheine-4-phosphoryl]serine(1-) residue + water [GO_REF:0000123]
   occurs in: cytosol [GO_REF:0000123]
   part of: fatty acid biosynthetic process [GO_REF:0000123]

10. enoyl-[acyl-carrier-protein] reductase (NADPH) activity, enabled by FAS1 [automatically integrated combinatorial: GO_REF:0000123]
   O-[S-(2E)-octenoylpantetheine-4-phosphoryl]serine(1-) residue + hydron + NADPH(4-) => octanoyl-[acyl-carrier protein] + NADP(3-) [GO_REF:0000123]
   occurs in: cytosol [GO_REF:0000123]
   part of: fatty acid biosynthetic process [GO_REF:0000123]

11. 3-oxoacyl-[acyl-carrier-protein] synthase activity, enabled by FAS2 [automatically integrated combinatorial: GO_REF:0000123]
   octanoyl-[acyl-carrier protein] + holo-[acyl-carrier protein] + hydron => 3-Oxodecanoyl-[acp] + holo-[acyl-carrier protein] + carbon dioxide [GO_REF:0000123]
   occurs in: cytosol [GO_REF:0000123]
   part of: fatty acid biosynthetic process [GO_REF:0000123]

12. 3-oxoacyl-[acyl-carrier-protein] reductase (NADPH) activity, enabled by OAR1 [automatically integrated combinatorial: GO_REF:0000123]
   3-Oxodecanoyl-[acp] + hydron + NADPH(4-) => (R)-3-hydroxydecanoyl-ACP + NADP(3-) [GO_REF:0000123]
   occurs in: cytosol [GO_REF:0000123]
   part of: fatty acid biosynthetic process [GO_REF:0000123]

13. 3-oxoacyl-[acyl-carrier-protein] reductase (NADPH) activity, enabled by FAS2 [automatically integrated combinatorial: GO_REF:0000123]
   3-Oxodecanoyl-[acp] + hydron + NADPH(4-) => (R)-3-hydroxydecanoyl-ACP + NADP(3-) [GO_REF:0000123]
   occurs in: cytosol [GO_REF:0000123]
   part of: fatty acid biosynthetic process [GO_REF:0000123]

14. (3R)-hydroxyacyl-[acyl-carrier-protein] dehydratase activity, enabled by FAS1 [automatically integrated combinatorial: GO_REF:0000123]
   (R)-3-hydroxydecanoyl-ACP => water + trans-Dec-2-enoyl-[acp] [GO_REF:0000123]
   occurs in: cytosol [GO_REF:0000123]
   part of: fatty acid biosynthetic process [GO_REF:0000123]

15. enoyl-[acyl-carrier-protein] reductase (NADPH) activity, enabled by FAS1 [automatically integrated combinatorial: GO_REF:0000123]
   hydron + NADPH(4-) + trans-Dec-2-enoyl-[acp] => NADP(3-) + decanoyl-[acyl-carrier protein] [GO_REF:0000123]
   occurs in: cytosol [GO_REF:0000123]
   part of: fatty acid biosynthetic process [GO_REF:0000123]

16. 3-oxoacyl-[acyl-carrier-protein] synthase activity, enabled by FAS2 [automatically integrated combinatorial: GO_REF:0000123]
   O-(S-malonylpantetheine-4'-phosphoryl)serine(2-) residue + hydron + decanoyl-[acyl-carrier protein] => 3-Oxododecanoyl-[acp] + O-(S-malonylpantetheine-4'-phosphoryl)serine(2-) residue + carbon dioxide [GO_REF:0000123]
   occurs in: cytosol [GO_REF:0000123]
   part of: fatty acid biosynthetic process [GO_REF:0000123]

17. 3-oxoacyl-[acyl-carrier-protein] reductase (NADPH) activity, enabled by OAR1 [automatically integrated combinatorial: GO_REF:0000123]
   3-Oxododecanoyl-[acp] + hydron + NADPH(4-) => (R)-3-Hydroxydodecanoyl-[acp] + NADP(3-) [GO_REF:0000123]
   occurs in: cytosol [GO_REF:0000123]
   part of: fatty acid biosynthetic process [GO_REF:0000123]

18. 3-oxoacyl-[acyl-carrier-protein] reductase (NADPH) activity, enabled by FAS2 [automatically integrated combinatorial: GO_REF:0000123]
   3-Oxododecanoyl-[acp] + hydron + NADPH(4-) => (R)-3-Hydroxydodecanoyl-[acp] + NADP(3-) [GO_REF:0000123]
   occurs in: cytosol [GO_REF:0000123]
   part of: fatty acid biosynthetic process [GO_REF:0000123]

19. (3R)-hydroxyacyl-[acyl-carrier-protein] dehydratase activity, enabled by FAS1 [automatically integrated combinatorial: GO_REF:0000123]
   (R)-3-Hydroxydodecanoyl-[acp] => water + trans-Dodec-2-enoyl-[acp] [GO_REF:0000123]
   occurs in: cytosol [GO_REF:0000123]
   part of: fatty acid biosynthetic process [GO_REF:0000123]

20. enoyl-[acyl-carrier-protein] reductase (NADPH) activity, enabled by FAS1 [automatically integrated combinatorial: GO_REF:0000123]
   hydron + NADPH(4-) + trans-Dodec-2-enoyl-[acp] => NADP(3-) + dodecanoyl-pantetheine-4-phosphorylserine(1-) residue [GO_REF:0000123]
   occurs in: cytosol [GO_REF:0000123]
   part of: fatty acid biosynthetic process [GO_REF:0000123]

21. 3-oxoacyl-[acyl-carrier-protein] synthase activity, enabled by FAS2 [automatically integrated combinatorial: GO_REF:0000123]
   O-(S-malonylpantetheine-4'-phosphoryl)serine(2-) residue + hydron + dodecanoyl-pantetheine-4-phosphorylserine(1-) residue => 3-Oxotetradecanoyl-[acp] + O-(S-malonylpantetheine-4'-phosphoryl)serine(2-) residue + carbon dioxide [GO_REF:0000123]
   occurs in: cytosol [GO_REF:0000123]
   part of: fatty acid biosynthetic process [GO_REF:0000123]

22. 3-oxoacyl-[acyl-carrier-protein] reductase (NADPH) activity, enabled by OAR1 [automatically integrated combinatorial: GO_REF:0000123]
   3-Oxotetradecanoyl-[acp] + NADPH(4-) + hydron => O-[S-(3R)-hydroxytetradecanoylpantetheine-4-phosphoryl]serine(1-) residue + NADP(3-) [GO_REF:0000123]
   occurs in: cytosol [GO_REF:0000123]
   part of: fatty acid biosynthetic process

23. 3-oxoacyl-[acyl-carrier-protein] reductase (NADPH) activity, enabled by FAS2 [automatically integrated combinatorial: GO_REF:0000123]
   3-Oxotetradecanoyl-[acp] + hydron + NADPH(4-) => O-[S-(3R)-hydroxytetradecanoylpantetheine-4-phosphoryl]serine(1-) residue + NADP(3-) [GO_REF:0000123]
   occurs in: cytosol [GO_REF:0000123]
   part of: fatty acid biosynthetic process [GO_REF:0000123]

24. (3R)-hydroxyacyl-[acyl-carrier-protein] dehydratase activity, enabled by FAS1 [automatically integrated combinatorial: GO_REF:0000123]
   O-[S-(3R)-hydroxytetradecanoylpantetheine-4-phosphoryl]serine(1-) residue => water + trans-Tetradec-2-enoyl-[acp] [GO_REF:0000123]
   occurs in: cytosol [GO_REF:0000123]
   part of: fatty acid biosynthetic process [GO_REF:0000123]

25. enoyl-[acyl-carrier-protein] reductase (NADPH) activity, enabled by FAS1 [automatically integrated combinatorial: GO_REF:0000123]
   hydron + NADPH(4-) + trans-Tetradec-2-enoyl-[acp] => NADP(3-) + myristoyl-[acyl-carrier protein] [GO_REF:0000123]
   occurs in: cytosol [GO_REF:0000123]
   part of: fatty acid biosynthetic process [GO_REF:0000123]

26. [acyl-carrier-protein] S-acetyltransferase activity, enabled by FAS1 [automatically integrated combinatorial: GO_REF:0000123]
   coenzyme A(4-) + myristoyl-[acyl-carrier protein] => holo-[acyl-carrier protein] + myristoyl-CoA(4-) [GO_REF:0000123]
   occurs in: cytosol [GO_REF:0000123]
   part of: fatty acid biosynthetic process [GO_REF:0000123]

27. fatty acyl-CoA hydrolase activity, enabled by TES1 [automatically integrated combinatorial: GO_REF:0000123]
   water + myristoyl-CoA(4-) => hydron + tetradecanoate + coenzyme A(4-) [GO_REF:0000123]
   occurs in: cytosol [GO_REF:0000123]
   part of: fatty acid biosynthetic process [GO_REF:0000123]